# yxkH

Organism: Bacillus subtilis 168
Source: DBTBS 4.1

Genes
Genes Synonyms Direction Genome position Function COG ID
yxkH
- 3983187..3984026 COG0726G

Operon evidence: Northern blotting; downstream gene is on the opposite strand
Reference: Yoshida K, et al. (2000), BSORF
Comments: A 1.0 kb and a 1.2 kb transcript was found. The significance of the two transcript lengths is unknown.

Promoters

No Data

Terminator

Terminator sequence Absolute position Position from stop codon Free energy [kcal/mol] Downstream of
GCTGTCCGCCTGCTGGCGGCTTTTGTTTTTCGAGG
     >>>>>    <<<<<
3983053..3983066
121..134
-10.0
yxkH
